Organism: Homo sapiens

Regulation collected from pathway and interaction resources:
1. ESR2 (Estrogen receptor beta) regulates transcription of [this gene product] [PAZAR; PMID 21235772]
2. MYC (Myc proto-oncogene protein) regulates transcription of [this gene product] [HTRIdb; PMID 18414489]
3. SMARCA4 (SWI/SNF-related matrix-associated actin-dependent regulator of chromatin subfamily A member 4) regulates transcription of [this gene product] [PAZAR; PMID 19505939]
4. TRIM28 (Transcription intermediary factor 1-beta) regulates transcription of [this gene product] [PAZAR; PMID 17542650]

Intercellular roles and location: cell surface, intracellular, plasma membrane transmembrane, transmembrane, transmembrane predicted

Target: C1orf159
Identifier: Q96HA4
Protein name: Uncharacterized protein C1orf159